CPD-19484 (cpd37018) in ModelSEED biochemistry

formula C6H7O4RS, charge -1; SMILES CS*C/C(=C/C(=O)O)C(=O)[O-]

Synonyms: a 2-[(omega-methylsulfanyl)alkyl]maleate; a 2-[(omega-methylthio)alkyl]maleate

MetaCyc CPD-19484

Formed in:
- H+ + CPD-19482 <=> H2O + CPD-19484 (rxn47757)
Consumed in:
- H2O + CPD-19484 <=> H+ + CPD-19483 (rxn41275)